MNXR145445: Linoleate 13S-Lipoxygenase

Reaction: (13S)-hydroperoxy-(9Z,11E)-octadecadienoate (MNXM1104179) = (9Z,12Z)-octadecadienoate (MNXM1108069) + O2 (MNXM735438)
Mass and charge balanced.
Compounds:
- (13S)-hydroperoxy-(9Z,11E)-octadecadienoate (MNXM1104179; chebi:57466), C18H31O4, charge -1, SMILES CCCCC[C@@H](/C=C/C=C\CCCCCCCC(=O)[O-])OO
- (9Z,12Z)-octadecadienoate (MNXM1108069; chebi:30245), C18H31O2, charge -1, SMILES CCCCC/C=C\C/C=C\CCCCCCCC(=O)[O-]
- O2 (MNXM735438; chebi:15379), O2, charge 0, SMILES O=O
EC numbers: 1.13.11.12 (linoleate 13S-lipoxygenase); 1.13.11.31 (arachidonate 12-lipoxygenase); 1.13.11.33 (arachidonate 15-lipoxygenase)

The same reaction in each source database:
- BiGG HMR_2440 (Linoleate 13S-Lipoxygenase): H+ + 13(S)-HPODE(1-) = O2 O2 + Linoleic acid (all cis C18:2) n-6
- KEGG R03626 (linoleate:oxygen 13-oxidoreductase): Linoleate + Oxygen <=> (9Z,11E)-(13S)-13-Hydroperoxyoctadeca-9,11-dienoic acid
- MetaCyc LIPOXYGENASE-RXN (linoleate:oxygen 13-oxidoreductase): linoleate + dioxygen => (13S)-HPODE
- Rhea 22780: (9Z,12Z)-octadecadienoate + O2 = (13S)-hydroperoxy-(9Z,11E)-octadecadienoate
- SABIO-RK 3408: O2 + Linoleate = (9Z,11E)-(13S)-13-Hydroperoxyoctadeca-9,11-dienoate
- ModelSEED rxn02590 (Linoleate:oxygen 13-oxidoreductase; 13-lipoperoxidase; 13-lipoxidase; 13-lipoxydase; Carotene oxidase; Lipoperoxidase; Lipoxidase; R03626; carotene oxidase; fat oxidase; linoleate 13S-lipoxygenase; linoleate:oxygen 13-oxidoreductase; lionoleate:O2 13-oxidoreductase; lionoleate:O2 oxidoreductase; lipoxydase): O2 + Linoleate = 13(S)-HPODE
- ModelSEED rxn27972 (Carotene oxidase; 13-lipoperoxidase; 13-lipoxidase; 13-lipoxydase; LIPOXYGENASE-RXN.d; Linoleate:oxygen 13-oxidoreductase; Lipoperoxidase; Lipoxidase; carotene oxidase; fat oxidase; linoleate 13S-lipoxygenase; linoleate:oxygen 13-oxidoreductase; lionoleate:O2 13-oxidoreductase; lionoleate:O2 oxidoreductase; lipoxydase): O2 + Linoleate = 13(S)-HPODE
- VMH HMR_2440: O2 + linoleate => h + 13-L-Hydroperoxylinoleic acid
